A glycan

## Properties
  Mass: 830.8
  Composition: (GalNAc)4

Name of this glycan: (GalNAc)4
KEGG glycan G07312

## Cross-references
  CCSD
  GlyTouCan: G03214JP
  JCGGDB: JCGG-STR013112
